A KEGG ortholog group

Functional classification
- KEGG Orthology (KO) > Brite Hierarchies > Protein families: signaling and cellular processes > Cilium and associated proteins
- Cilium and associated proteins > Other cilia and associated proteins > Other cilium assembly proteins

This ortholog is tetratricopeptide repeat protein 36.
KEGG ortholog K24941
Symbol: TTC36, HBP21

Genes in model organisms
- Homo sapiens (human): TTC36
- Mus musculus (house mouse): Ttc36
- Drosophila melanogaster (fruit fly): CG14105
- Caenorhabditis elegans (nematode): ttc-36
- Rattus norvegicus (rat): Ttc36
- Danio rerio (zebrafish): ttc36

References
- Liu Q et al. HBP21: a novel member of TPR motif family, as a potential chaperone of heat shock protein 70 in proliferative vitreoretinopathy (PVR) and breast cancer. Mol Biotechnol 40:231-40 (2008) doi:10.1007/s12033-008-9080-5
